4-carboxybenzaladehyde
Homo sapiens, Comparative Toxicogenomics Database, MeSH C033525

Interactions in context:
- AKR1A1 protein results in increased reduction of 4-carboxybenzaladehyde (PMID 10510318)
